abscisic acid degradation by glucosylation

Organisms with evidence: Arabidopsis thaliana, Vigna angularis
Source: PlantCyc 17.0

Reactions in order:
1. UDP-α-D-glucose + 2-cis-abscisate => β-D-glucopyranosyl abscisate + UDP (EC 2.4.1.263; RXN-8155)
   enzyme: abscisic acid glucosyltransferase [Arabidopsis thaliana], encoded by UGT75B2 (AT1G05530). Note: The Arabidopsis thaliana UGT75B2 gene was shown to encode a protein with glucosyltransferase activity. The enzyme was expressed in E. coli as a GST-fusion protein. The purified protein was assayed for its substrate specificity: the enzyme was shown to catalyze the glucosylation of the naturally-occuring 2-cis-abscisate, as well as its 'unnatural' counterpart (-)-ABA.
   enzyme: abscisate beta-glucosyltransferase [Lotus japonicus], encoded by Lj4g0017317, Lj4g0022057
   enzyme: Glyma.02G104500 [Glycine max], encoded by Glyma.02G104500
   enzyme: Glyma.07G215500 [Glycine max], encoded by Glyma.07G215500
   enzyme: abscisic acid glycosyltransferase [Arabidopsis thaliana], encoded by UGT71B6 (AT3G21780); evidence: PMID 16623908. Note: The Arabidopsis thaliana UGT71B6 gene encodes a protein with glucosyltransferase activity. The gene was expressed in E. coli and purified as a GST-fusion protein. The purified protein was shown to catalyze the transfer of glucose from UDP-glucose to 2-cis-abscisate but not (-)-ABA. Expression of the gene was shown to be up-regulated in response to salt or osmosis stress, as well as ABA treatment.
   enzyme: abscisic acid glucosyltransferase [Vigna angularis], encoded by AOG; evidence: PMID 12114582. Note: The Adzuki bean AOG gene was first detected in the hypocotyl of seedlings treated with abscisic acid (ABA). The predicted protein contained signature motifs of UDP-glucose transferases as well as a peroxisome targeting signal. The UDP-glucose transferase activity was biochemically assessed by expressing the AOG gene in E. coli as a GST-fusion protein which upon purification was able to catalyze the transfer of glucose from UDP-glucose to ABA. The purified protein was about 100- to 300-fold more active than a crude extract containing the AOG protein. This crude extract was however used to determine the optimum pH range of the enzyme (6.0 to 7.3). The substrate specificity of the enzyme was also analyzed: the strongest signal was obtained with 2-trans-abscisate, about 6 times higher than 2-cis-abscisate. On the other hand, neither salicylate, (indol-3-yl)acetate, (-)-jasmonate, gibberellin A3, trans-zeatin, nor phaseic acid were transglucosylated by the enzyme. The protein was incidentally shown to glycosylate trans-cinnamate, albeit poorly. The presence in the protein sequence of three N-glycosylation sites led the authors to postulate that AOG might be a glycoprotein; this remains to be determined. Study of the expression of AOG determined that the gene was expressed in both leaves and hypocotyls of plants treated with abscisic acid. It was also demonstrated that drought and wounding increase its expression in leaves, and to an even greater extent in hypocotyls.
   enzyme: abscisic acid glucosyltransferase [Arabidopsis thaliana], encoded by UGT84B2 (AT2G23250). Note: The Arabidopsis thaliana UGT84B2 gene was shown to encode a protein with glucosyltransferase activity. The enzyme was expressed in E. coli as a GST-fusion protein. The purified protein was assayed for its substrate specificity: the enzyme was shown to catalyze the glucosylation of the naturally-occuring 2-cis-abscisate, as well as its 'unnatural' counterpart (-)-ABA.
   enzyme: Glyma.10G262700 [Glycine max], encoded by Glyma.10G262700
   enzyme: abscisic acid glucosyltransferase [Arabidopsis thaliana], encoded by UGT75B1 (AT1G05560); evidence: PMID 11283335. Note: The Arabidopsis thaliana UGT75B1 gene was shown to encode a protein with glucosyltransferase activity. The enzyme was expressed in E. coli as a GST-fusion protein. The purified protein was assayed for its substrate specificity: the enzyme was shown to catalyze the glucosylation of the naturally-occuring 2-cis-abscisate, as well as its 'unnatural' counterpart (-)-ABA.
   enzyme: Glyma.17G166500 [Glycine max], encoded by Glyma.17G166500
   enzyme: abscisic acid glucosyltransferase [Arabidopsis thaliana], encoded by UGT73B1 (AT4G34138). Note: The Arabidopsis thaliana UGT73B1 gene was shown to encode a protein with glucosyltransferase activity. The enzyme was expressed in E. coli as a GST-fusion protein. The purified protein was assayed for its substrate specificity: the enzyme was shown to catalyze the glucosylation of the naturally-occuring 2-cis-abscisate, as well as its 'unnatural' counterpart (-)-ABA.
   enzyme: Glyma.02G104300 [Glycine max], encoded by Glyma.02G104300
   enzyme: abscisic acid glucosyltransferase [Arabidopsis thaliana], encoded by UGT84B1 (AT2G23260); evidence: PMID 12445128, 11042207. Note: Out of 10 putative UDP-glucosyltransferases from the Arabidopsis genome, only UGT84B1 showed high activity towards IAA in an in-vitro assay using purified recombinant proteins. This protein was also shown to be able to catalyze the glucosylation of the naturally-occuring 2-cis-abscisate, as well as its 'unnatural' counterpart: (-)-ABA. The significance of the dual glucosylation of this enzyme remains uncertain. When constitutively overexpressed in planta the UGT84B1 gene was shown to be able to disturb IAA homeostasis [PMID 11042207, 12445128].
   follows step 2
2. β-D-glucopyranosyl abscisate + H2O => 2-cis-abscisate + D-glucopyranose + H+ (EC 3.2.1.175; RXN-11469)
   enzyme: abscisic acid glucose ester β-glucosidase [Arabidopsis thaliana], encoded by BG1 (AT1G52400); located in endoplasmic reticulum; evidence: PMID 17923167, 16990135, 19847124. Note: The BG1 glucosidase appears to play an important role in releasing free biologically active (+)-abscisate (ABA) from the inactive abscisic acid glucose ester (ABA-GE), particularly in response to dehydration stress. Consequently, mutant plants lacking BG1 have decreased levels of free ABA compared to wild type plants following a dehydration stress treatment. In addition, extracellular levels of ABA appear to be reduced in plants that lack BG1. Transcripts for this enzyme are up-regulated by conditions normally associated with increased ABA production, including NaCl and drought stress. And, mutant plants lacking BG1 lose more water through transpiration, have defective stomatal closure in the dark, and are less tolerant of dehydration than comparable wild type plants. Further analyses of the BG1 protein in vitro indicate that it does not act on zeatin glucose ester and that the glutamic acid at position 207 is important for its enzymatic activity toward ABA-GE. In addition, BG1 homooligomerization, which happens in response to dehydration stress, appears to increase the enzymatic activity of the enzyme, and low molecular weight forms have a ~4-fold lower specific activity than high molecular weight forms. Based on the apparent molecular weight of 600 kDa of the major BG1 complex detected in dehydration-stressed plants, BG1 likely forms a homooligomer of 10 units. The enzyme was originally shown to be glycosylated and targeted to the endoplasmic reticulum. Later work indicated that the protein goes to a new organelle named the ER body. Interestingly, ABA-GE is believed to accumulate in plant vacuoles and outside of the cell walls raising the question of how BG1 encounters the substrate within the cell [PMID 10948220, 16990135]. Currently, it is hypothesized that ABA-GE transporters may promote the release of this compound to the ER upon dehydration stress.

Genes (15): UGT75B2, Lj4g0017317, Glyma.02G104500, Glyma.07G215500, UGT71B6, AOG, UGT84B2, Lj4g0022057, Glyma.10G262700, UGT75B1, Glyma.17G166500, UGT73B1, Glyma.02G104300, UGT84B1, BG1

Identifier: PWY-5272
Pathway class: Abscisic Acid Degradation; Metabolite Interconversion
Expected taxonomic range: Embryophyta
References: PMID 15862093, 12114582, 16662451, 10948220

Summary:
General Information: The plant hormone abscisic acid (ABA) is involved in the regulation of several crucial physiological and developmental processes in plants, as well as in the adaptative responses to environmental stresses. The regulation of these processes hinges on the size of the bioactive ABA pool. This pool is thought to be maintained through a finely tuned equilibrium between ABA biosynthesis and catabolism. Among the ABA catabolic pathways, the 8'-hydroxylation pathway leading to the formation of phaseic acid (PA) appears to be the major regulation point. Another important ABA catabolic route operates through the conjugation of ABA (or its hydroxylated derivatives such as PA) with glucose. One of the most widespread conjugates is β-D-glucopyranosyl abscisate (ABA-GE) [PMID 16662451]. ABA conjugates are thought to be physiologically inactive and to accumulate in vacuoles as the plant matures [PMID 16664479]. Recently, however, ABA-GE was postulated to be involved in the long-distance transport of ABA through the vascular system [PMID 11741037]. About this pathway: The glucosylation of ABA to form ABA-GE has been shown to be catalyzed by a number of glucosyltransferases from Adzuki bean and Arabidopsis thaliana [PMID 12114582]. These enzymes require UDP-glucose as substrate for the reaction. They tend to be able to use a variety of substrates such as indole-3-acetate or trans-cinnamate. The existence of a β-glucosidase able to catalyze the release of ABA from ABA-GE has been reported in crude extracts of barley leaves, more specifically in the intercellular washing fluid [PMID 10948220].
